Type: protein
Organism: Homo sapiens

Curated causal relations that act on it:
CDK1 (Cyclin-dependent kinase 1) down-regulates [this protein] by phosphorylation at Ser221 (KVAAETQsPSLFGST).
  Evidence (PMID 19767751; Homo sapiens): These results suggest that both ERK and Cdk1 directly phosphorylate [this protein] at Ser221 in intact cells Notably, erk phosphorylation of the fg repeat region of [this protein] reduced its affinity for importin-beta family proteins, importin-beta and transportin.

ERK1/2 (protein family: MAPK3, MAPK1) down-regulates the activity of [this protein] by phosphorylation at Ser315 (TQSKPVSsPFPTKPL), Ser221 (KVAAETQsPSLFGST).
  Evidence (PMID 19767751; Homo sapiens): Erk phosphorylates [this protein] at ser221 and ser315 phosphorylation of [this protein] reduces affinity for importin-beta
  Evidence (PMID 19767751; Homo sapiens): Erk phosphorylates [this protein] at ser221 and ser315 erk phosphorylation of the fg repeat region of [this protein] reduced its affinity for importin-beta family proteins, importin-beta and transportin.

Gbeta (protein family: GNB5, GNB3, GNB1, GNB2, GNB4) down-regulates [this protein] by phosphorylation.
  Evidence (PMID 19767751; Homo sapiens; inferred from 70% family members): Erk phosphorylates [this protein] at ser221 and ser315 erk phosphorylation of the fg repeat region of [this protein] reduced its affinity for importin-beta family proteins, importin-beta and transportin.

MAPK1 (Mitogen-activated protein kinase 1) down-regulates the activity of [this protein] by phosphorylation at Ser315 (TQSKPVSsPFPTKPL), Ser221 (KVAAETQsPSLFGST).
  Evidence (PMID 19767751; Homo sapiens): Erk phosphorylates [this protein] at ser221 and ser315 erk phosphorylation of the fg repeat region of [this protein] reduced its affinity for importin-beta family proteins, importin-beta and transportin.

MAPK3 (Mitogen-activated protein kinase 3) down-regulates [this protein] by phosphorylation at Ser221 (KVAAETQsPSLFGST).
  Evidence (PMID 19767751; Homo sapiens): Erk phosphorylates [this protein] at ser221 and ser315 erk phosphorylation of the fg repeat region of [this protein] reduced its affinity for importin-beta family proteins, importin-beta and transportin.

MAPK3 (Mitogen-activated protein kinase 3) down-regulates the activity of [this protein] by phosphorylation at Ser315 (TQSKPVSsPFPTKPL).
  Evidence (PMID 19767751; Homo sapiens): Erk phosphorylates [this protein] at ser221 and ser315 phosphorylation of [this protein] reduces affinity for importin-beta

Regulated entity: NUP50
Identifier: Q9UKX7
Protein name: Nuclear pore complex protein Nup50